# ssc-let-7e

Organism: Sus scrofa
Source: miRTarBase
Content: experimentally tested microRNA to target interactions; genes are those of the organism named

Repressed targets with strong evidence (2):
- GHRHR (growth hormone releasing hormone receptor): Luciferase reporter assay, Western blotting, qRT-PCR, ELISA; PMID 32508238
- SCD (stearoyl-CoA desaturase): ChIP-seq, Luciferase reporter assay, qRT-PCR, Western blot; PMID 26494244
